EC 2.5.1.18: glutathione transferase (BRENDA) (part 3 of 27)
Inhibitors (-) in Homo sapiens: gamma-Glu-Cys(t-buthio)-Gly (85.6% remaining activity at 0.0003 mM) [Zompra 2016]; gamma-Glu-Met-Gly (79.4% remaining activity at 0.0003 mM) [Zompra 2016]; gamma-Glu-Thi-Gly (67.4% remaining activity at 0.0003 mM) [Zompra 2016]; Gly-Cys-Hyp (87.4% remaining activity at 0.0003 mM) [Zompra 2016]; Hyp-Cys-Ala (98.7% remaining activity at 0.0003 mM) [Zompra 2016]; not inhibited by acetyl-gamma-Glu-Cys-Gly, gamma-Glu-Cys-Aib, gamma-Glu-Cys-a-t-butyl-Gly, Sar-Cys(Trt)-Gly, Tic-Cys-Ala, and gamma-Glu-NMeCys-Gly [Zompra 2016]; pGlu-Cys(Trt)-Gly (82.3% remaining activity at 0.0003 mM) [Zompra 2016]; Tic-Cys(Acm)-Gly (68.5% remaining activity at 0.0003 mM) [Zompra 2016]; Tic-Cys-Aib (80.1% remaining activity at 0.0003 mM) [Zompra 2016]; Tic-Cys-Sar (53% remaining activity at 0.0003 mM) [Zompra 2016]; 1-(4-benzylpiperidin-1-yl)prop-2-en-1-one [Dai 2019]; 1-(4-phenylpiperidin-1-yl)prop-2-en-1-one [Dai 2019]; 2-(4-chlorophenyl)-6-[(fluorosulfonyl)oxy]quinoline-4-carboxylic acid [Dai 2019]; 2-chloro-N,N-dimethyl-5-(vinylsulfonamido)-benzenesulfonamide [Dai 2019]; 2-chloro-N-(4-(2-hydroxyphenyl)thiazol-2-yl)-N-((3-methylisoxazol-5-yl)methyl)acetamide [Dai 2019]; 2-chloro-N-methyl-N-[(1-phenyl-1H-pyrazol-3-yl)methyl]acetamide (i.e. C4-10) [Dai 2019]; 2-chloro-N-[2-(cyclohexylamino)-2-oxo-1-(pyridin-2-yl)ethyl]-N-(3-fluorophenyl)acetamide (i.e. KT53) [Dai 2019]; 2-chloro-N-[4-chloro-3-(N,N-dimethylsulfamoyl)phenyl]acetamide (i.e. C1-27) [Dai 2019, Xie 2020]; 2-fluoro-N-[(1,2,3,5,6,7-hexahydro-s-indacen-4-yl)carbamoyl]-5-(oxiran-2-yl)benzene-1-sulfonamide (i.e. CRID2) [Dai 2019]; 5-(chloromethyl)-3-oxo-3H-spiro[[2]benzofuran-1,9'-xanthene]-3',6'-diyl diacetate (i.e. CMFDA) [Dai 2019]; ethyl 2-acrylamido-4-phenylthiazole-5-carboxylate [Dai 2019]; ethyl 2-acrylamido-4-phenylthiophene-3-carboxylate [Dai 2019]; ethyl 2-acrylamido-5-phenylthiophene-3-carboxylate [Dai 2019]; ethyl N-acryloyl-N-(4-phenylthiazol-2-yl)glycinate [Dai 2019]; methyl (E)-4-((4-chloro-3-(N,N-dimethylsulfamoyl)phenyl)-amino)but-2-enoate [Dai 2019]; methyl N-acryloyl-N-(4-phenylthiazol-2-yl)glycinate [Dai 2019]; N-((3-methylisoxazol-5-yl )methyl)-N-(4-(4-chloro-2-hydroxylphenyl)thiazol-2-yl)acrylamide [Dai 2019]; N-((3-methylisoxazol-5-yl)methyl)-N-(4-(2-hydroxylphenyl)-thiazol-2-yl)acrylamide [Dai 2019]; N-((3-methylisoxazol-5-yl)methyl)-N-(4-(2-methoxyphenyl)-thiazol-2-yl)acrylamide [Dai 2019]; N-((3-methylisoxazol-5-yl)methyl)-N-(4-(4-fluoro-2-hydroxylphenyl)thiazol-2-yl)acrylamide [Dai 2019]
Inhibitors (-) in Homo sapiens: N-((3-methylisoxazol-5-yl)methyl)-N-(4-(4-trifluoromethylphenyl)thiazol-2-yl)acrylamide [Dai 2019]; N-((3-methylisoxazol-5-yl)methyl)-N-(4-phenylthiazol-2-yl)-acrylamide [Dai 2019]; N-(1-benzyl-1H-pyrazol-4-yl)acrylamide [Dai 2019]; N-(1-phenyl-1H-pyrazol-4-yl)acrylamide [Dai 2019]; N-(2-((2-morpholinoethyl)amino)-2-oxoethyl)-N-(4-phenylthiazol-2-yl)acrylamide [Dai 2019]; N-(2-(cyclohexylamino)-2-oxoethyl)-N-(4-phenylthiazol-2-yl)-acrylamide [Dai 2019]; N-(2-(oxetan-3-ylamino)-2-oxoethyl)-N-(4-phenylthiazol-2-yl)-acrylamide [Dai 2019]; N-(2-morpholino-2-oxoethyl)-N-(4-phenylthiazol-2-yl)-acrylamide [Dai 2019]; N-(4-(2-chlorophenyl)thiazol-2-yl)acrylamide [Dai 2019]; N-(4-(2-fluorophenyl)thiazol-2-yl)acrylamide [Dai 2019]; N-(4-(2-hydroxylphenyl)thiazol-2-yl)acrylamide [Dai 2019]; N-(4-(2-hydroxyphenyl)thiophen-2-yl)-N-((3-methylisoxazol-5-yl)methyl)acrylamide [Dai 2019]; N-(4-(2-methoxyphenyl)thiazol-2-yl)acrylamide [Dai 2019]; N-(4-(3,4-dioxylphenyl)thiazol-2-yl)acrylamide [Dai 2019]; N-(4-(3-chlorophenyl)thiazol-2-yl)acrylamide [Dai 2019]; N-(4-(4-chlorophenyl)thiazol-2-yl)acrylamide [Dai 2019]; N-(4-(4-hydroxylphenyl)thiazol-2-yl)acrylamide [Dai 2019]; N-(4-(4-methoxyphenyl)thiazol-2-yl)acrylamide [Dai 2019]; N-(4-(4-methylphenyl)thiazol-2-yl)acrylamide [Dai 2019]; N-(4-(4-trifluoromethylphenyl)thiazol-2-yl)acrylamide [Dai 2019]; N-(4-(naphthalen-2-yl)thiazol-2-yl)acrylamide [Dai 2019]; N-(4-chloro-3-(N,N-dimethylsulfamoyl)phenyl)acrylamide [Dai 2019, Xie 2020]; N-(4-phenyl-5-methyl-thiazol-2-yl)acrylamide [Dai 2019]; N-(4-phenylthiazol-2-yl)-N-(pyridin-3-ylmethyl)acrylamide [Dai 2019]; N-(4-phenylthiazol-2-yl)acrylamide [Dai 2019]; N-(5-phenylthiazol-2-yl)acrylamide [Dai 2019]; N-acryloyl-N-(4-phenylthiazol-2-yl)glycine [Dai 2019]; N-benzyl-N-(4-phenylthiazol-2-yl)acrylamide [Dai 2019]; N-[3-[(chloroacetyl)(4-nitrophenyl)amino]propyl]-2,2,2-trifluoroacetamide (i.e. ML175) [Dai 2019]; tert-butyl N-acryloyl-N-(4-phenylthiazol-2-yl)glycinate [Dai 2019]; (4-chloro-3-(N,N-dimethylsulfamoyl)phenyl)methanesulfonyl fluoride [Xie 2020]; (E)-2-(4-chloro-3-(N,N-dimethylsulfamoyl)phenyl)ethene-1-sulfonyl fluoride [Xie 2020]; (E)-N-(4-chloro-3-(N,N-dimethylsulfamoyl)phenyl)but-2-enamide [Xie 2020]; 2-(4-chloro-3-(N,N-dimethylsulfamoyl)phenyl)ethane-1-sulfonyl fluoride [Xie 2020]; 2-chloro-5-((cyanomethyl)amino)-N,N-dimethylbenzenesulfonamide [Xie 2020]; 2-chloro-N,N-dimethyl-5 -(oxiran-2-ylmethyl) -benzenesulfonamide [Xie 2020]; 2-chloro-N,N-dimethyl-5-(oxiran-2-yl)benzenesulfonamide [Xie 2020]
Inhibitors (-) in Homo sapiens: 2-chloro-N-(2-(N,N-dimethylsulfamoyl)-[1,1'-biphenyl]-4-yl)-acetamide [Xie 2020]; 2-chloro-N-(3-(morpholinosulfonyl)-4-(trifluoromethyl)phenyl)-acetamide [Xie 2020]; 2-chloro-N-(3-(N,N-dimethylsulfamoyl)-4-(trifluoromethoxy)-phenyl)acetamide [Xie 2020]; 2-chloro-N-(3-(N,N-dimethylsulfamoyl)-4-(trifluoromethyl)-phenyl)acetamide [Xie 2020]; 2-chloro-N-(3-(N,N-dimethylsulfamoyl)-4-iodophenyl)-acetamide [Xie 2020]; 2-chloro-N-(4-chloro-3-(morpholinosulfonyl)phenyl)acetamide [Xie 2020]; 2-chloro-N-(4-chloro-3-(N,N-dimethylsulfamoyl)phenyl)-propanamide [Xie 2020]; 2-chloro-N-(4-chloro-3-(N-((tetrahydrofuran-2-yl)methyl)-sulfamoyl)phenyl)acetamide [Xie 2020]; 2-chloro-N-(4-chloro-3-(N-(2-hydroxyethyl)-N-methylsulfamoyl)phenyl)acetamide [Xie 2020]; 2-chloro-N-(4-chloro-3-(N-(2-hydroxyethyl)sulfamoyl)phenyl)-acetamide [Xie 2020]; 2-chloro-N-(4-chloro-3-(N-(2-methoxyethyl)-N-methylsulfamoyl)phenyl)acetamide [Xie 2020]; 2-chloro-N-(4-chloro-3-(N-(2-methoxyethyl)sulfamoyl)phenyl)-acetamide [Xie 2020]; 2-chloro-N-(4-chloro-3-(N-(3-methoxypropyl)-N-methylsulfamoyl)phenyl)acetamide [Xie 2020]; 2-chloro-N-(4-chloro-3-(N-(3-methoxypropyl)sulfamoyl)phenyl)-acetamide [Xie 2020]; 2-chloro-N-(4-chloro-3-(N-(tetrahydrofuran-3-yl)sulfamoyl)-phenyl)acetamide [Xie 2020]; 2-chloro-N-(4-chloro-3-(N-isopropylsulfamoyl)phenyl)-acetamide [Xie 2020]; 2-chloro-N-(4-chloro-3-(N-methylsulfamoyl)phenyl)acetamide [Xie 2020]; 3-(4-chloro-3-(N,N-dimethylsulfamoyl)phenyl)propane-1-sulfonyl fluoride [Xie 2020]; 3-chloro-N-(4-chloro-3-(N,N-dimethylsulfamoyl)phenyl)-propenamide [Xie 2020]; N-(4-bromo-3-(N,N-dimethylsulfamoyl)phenyl)-2-chloroacetamide [Xie 2020]; N-(4-chloro-3-(N,N-dimethylsulfamoyl)phenyl)-2-cyanoacetamide [Xie 2020]; N-(4-chloro-3-(N,N-dimethylsulfamoyl)phenyl)-2-fluoroacetamide [Xie 2020]; N-(4-chloro-3-(N,N-dimethylsulfamoyl)phenyl)-2-oxopropanamide [Xie 2020]; N1-(4-chloro-3-(N,N-dimethylsulfamoyl)phenyl)oxalamide [Xie 2020]
Ki in Homo sapiens: 0.002 mM for Hematin (major form) [Awasthi 1984]; 0.032 mM for Hematin (minor form) [Awasthi 1984]; 0.068 mM for bromosulfophthalein (minor form) [Awasthi 1984]; 0.1 mM for S-Methylglutathione [Vander Jagt 1981]; inhibition kinetics [Ricci 2005]; inhibition kinetics and mechanism of brostallicin and derivatives, overview [Pezzola 2010]; 0.028 mM for glutathione (pH 6.5, 25°C, GSTM2-2) [Pezzola 2010]; 0.037 mM for 1-chloro-2,4-dinitrobenzene (pH 6.5, 25°C, GSTM2-2) [Pezzola 2010]; 0.00021 mM for 5,8-dihydroxy-1-(hydroxymethyl)naphtho[2,3-c]furan-4,9-dione (inhibition H site, pH and temperature not specified in the publication) [Mukanganyama 2011]; 0.0088 mM for 5,8-dihydroxy-1-(hydroxymethyl)naphtho[2,3-c]furan-4,9-dione (inhibition G site, pH and temperature not specified in the publication) [Mukanganyama 2011]; inhibition kinetics of 2-(pyrrolesulfonylmethyl)-N-arylimines versus substrate 1-chloro-2,4-dinitrobenzene on GSTA1-1, overview [Koutsoumpli 2012]; 0.071 mM for 2-([(1-methyl-1H-pyrrol-2-yl)sulfonyl]methyl)-N-[(1E)-(4-nitrophenyl)methylene]aniline (pH 6.5, 25°C) [Koutsoumpli 2012]; kinetic inhibition studies with dieldrin and spiromesifen, overview [Chronopoulou 2012a]; 0.0001 mM for dieldrin (versus 1-chloro-2,4-dinitrobenzene, pH 6.5, 37°C, recombinant wild-type GSTA1-1) [Chronopoulou 2012a]; 0.0004 mM for spiromesifen (versus 1-chloro-2,4-dinitrobenzene, pH 6.5, 37°C, recombinant wild-type GSTA1-1) [Chronopoulou 2012a]; 0.0021 mM for spiromesifen (versus glutathione, pH 6.5, 37°C, recombinant wild-type GSTA1-1) [Chronopoulou 2012a]; 0.0023 mM for dieldrin (versus glutathione, pH 6.5, 37°C, recombinant wild-type GSTA1-1) [Chronopoulou 2012a]; 0.00044 mM for 2-chloro-N-[4-chloro-3-(N,N-dimethylsulfamoyl)phenyl]acetamide (at pH 8.0 and 37°C) [Xie 2020]; 0.00061 mM for 2-chloro-N-(3-(morpholinosulfonyl)-4-(trifluoromethyl)phenyl)-acetamide (at pH 8.0 and 37°C) [Xie 2020]; 0.0012 mM for 2-chloro-N-(3-(N,N-dimethylsulfamoyl)-4-(trifluoromethyl)-phenyl)acetamide (at pH 8.0 and 37°C) [Xie 2020]
IC50 in Homo sapiens: 0.00004-0.005 mM for curcumin (pH 7.4, 30°C, purified recombinant isozymes GST A1-1, A2-2, M1-1, M2-2, and P1-1) [Hayeshi 2007]; 0.00013-0.005 mM for ellagic acid (pH 7.4, 30°C, purified recombinant isozymes GST A1-1, A2-2, M1-1, M2-2, and P1-1) [Hayeshi 2007]; 0.0003-0.0005 mM for quercetin (pH 7.4, 30°C, purified recombinant isozymes GST M1-1 and M2-2) [Hayeshi 2007]; 0.001-0.002 mM for kaempferol (pH 7.4, 30°C, purified recombinant isozymes GST M1-1 and M2-2) [Hayeshi 2007]; 0.004-0.005 mM for genistein (pH 7.4, 30°C, purified recombinant isozymes GST M1-1 and M2-2) [Hayeshi 2007]; 0.00001 mM for 6-(7-nitro-2,1,3-benzoxadiazol-4-ylthio)hexanol (pH 6.5, 25°C, recombinant isoyzme GSTP1-1) [Ricci 2005]; 0.00001 mM for 2-(7-nitro-2,1,3-benzoxadiazol-4-ylthio)imidazole (pH 6.5, 25°C, recombinant isoyzme GSTP1-1) [Ricci 2005]; 0.00003 mM for 4-(7-nitro-2,1,3-benzoxadiazol-4-ylthio)butanol (pH 6.5, 25°C, recombinant isoyzme GSTP1-1) [Ricci 2005]; 0.0003 mM for 3-(7-nitro-2,1,3-benzoxadiazol-4-ylthio)propionic acid (pH 6.5, 25°C, recombinant isoyzme GSTP1-1) [Ricci 2005]; 0.0008 mM for 6-(7-nitro-2,1,3-benzoxadiazol-4-ylthio)hexanol (pH 6.5, 25°C, recombinant isoyzme GSTM2-2) [Ricci 2005]; 0.0018 mM for 6-(7-nitro-2,1,3-benzoxadiazol-4-ylamino)hexanol (pH 6.5, 25°C, recombinant isoyzme GSTP1-1) [Ricci 2005]; 0.002 mM for 4-(7-nitro-2,1,3-benzoxadiazol-4-ylthio)butanol (pH 6.5, 25°C, recombinant isoyzme GSTM2-2) [Ricci 2005]; 0.0057 mM for 3-(7-nitro-2,1,3-benzoxadiazol-4-ylthio)propionic acid (pH 6.5, 25°C, recombinant isoyzme GSTM2-2) [Ricci 2005]; 0.0063 mM for 2-(7-nitro-2,1,3-benzoxadiazol-4-ylthio)imidazole (pH 6.5, 25°C, recombinant isoyzme GSTM2-2) [Ricci 2005]; 0.011 mM for 2-(7-nitro-2,1,3-benzoxadiazol-4-ylthio)imidazole (pH 6.5, 25°C, recombinant isoyzme GSTA1-1) [Ricci 2005]; 0.025 mM for 6-(7-nitro-2,1,3-benzoxadiazol-4-ylthio)hexanol (pH 6.5, 25°C, recombinant isoyzme GSTA1-1) [Ricci 2005]; 0.056 mM for 4-(7-nitro-2,1,3-benzoxadiazol-4-ylthio)butanol (pH 6.5, 25°C, recombinant isoyzme GSTA1-1) [Ricci 2005]; 0.066 mM for 3-(7-nitro-2,1,3-benzoxadiazol-4-ylthio)propionic acid (pH 6.5, 25°C, recombinant isoyzme GSTA1-1) [Ricci 2005]; 0.1 mM for 6-(7-nitro-2,1,3-benzoxadiazol-4-ylamino)hexanol (above, pH 6.5, 25°C, recombinant isoyzme GSTA1-1) [Ricci 2005]; 0.1 mM for 6-(7-nitro-2,1,3-benzoxadiazol-4-ylamino)hexanol (above, pH 6.5, 25°C, recombinant isoyzme GSTM2-2) [Ricci 2005]; 0.06 mM for 4-(acryloylamino)-N-(5-[[5-([5-[(2-carbamimidamidoethyl)carbamoyl]-1-methyl-1H-pyrrol-3-yl]carbamoyl)-1-methyl-1H-pyrrol-3-yl]carbamoyl]-1-methyl-1H-pyrrol-3-yl)-1-methyl-1H-pyrrole-2-carboxamide (pH 6.5, 25°C, with isozyme GSTM2-2) [Pezzola 2010]
IC50 in Homo sapiens: 0.0006 mM for 5-[3-chloro-4-(2-methylene-1-oxopropyl)phenoxymethyl]-3-phenyl-1,2,4-oxadiazol (25°C, isozyme GSTP1-1) [Yang 2010]; 0.0007 mM for 5-[3-chloro-4-(2-methylene-1-oxopropyl)phenoxymethyl]-3-(4-fluorophenyl)-1,2,4-oxadiazol (25°C, isozyme GSTP1-1) [Yang 2010]; 0.0007 mM for 5-[3-chloro-4-(2-methylene-1-oxopropyl)phenoxymethyl]-3-(4-trifluoromethylphenyl)-1,2,4-oxadiazol (25°C, isozyme GSTP1-1) [Yang 2010]; 0.0013 mM for 5-[3-bromo-4-(2-methylene-1-oxopropyl)phenoxymethyl]-3-(4-trifluoromethylphenyl)-1,2,4-oxadiazol (25°C, isozyme GSTP1-1) [Yang 2010]; 0.0014 mM for 5-[3-bromo-4-(2-methylene-1-oxopropyl)phenoxymethyl]-3-(4-fluorophenyl)-1,2,4-oxadiazol (25°C, isozyme GSTP1-1) [Yang 2010]; 0.0018 mM for 5-[2,3-dimethyl-4-(2-methylene-1-oxopropyl)phenoxymethyl]-3-phenyl-1,2,4-oxadiazol (25°C, isozyme GSTP1-1) [Yang 2010]; 0.002 mM for 5-[2,3-dimethyl-4-(2-methylene-1-oxopropyl)phenoxymethyl]-3-(4-chlorobenzyl)-1,2,4-oxadiazol (25°C, isozyme GSTP1-1) [Yang 2010]; 0.002 mM for 5-[3-bromo-4-(2-methylene-1-oxopropyl)phenoxymethyl]-3-phenyl-1,2,4-oxadiazol (25°C, isozyme GSTP1-1) [Yang 2010]; 0.002 mM for 5-[3-methyl-4-(2-methylene-1-oxopropyl)phenoxymethyl]-3-phenyl-1,2,4-oxadiazol (25°C, isozyme GSTP1-1) [Yang 2010]; 0.0021 mM for 5-[3-methyl-4-(2-methylene-1-oxopropyl)phenoxymethyl]-3-(4-hydroxyphenyl)-1,2,4-oxadiazol (25°C, isozyme GSTP1-1) [Yang 2010]; 0.0021 mM for 5-[3-chloro-4-(2-methylene-1-oxopropyl)phenoxymethyl]-3-methyl-1,2,4-oxadiazol (25°C, isozyme GSTP1-1) [Yang 2010]; 0.0023 mM for 5-[2,3-dimethyl-4-(2-methylene-1-oxopropyl)phenoxymethyl]-3-(4-nitrobenzyl)-1,2,4-oxadiazol (25°C, isozyme GSTP1-1) [Yang 2010]; 0.0024 mM for 5-[2,3-dimethyl-4-(2-methylene-1-oxopropyl)phenoxymethyl]-3-(4-fluorophenyl)-1,2,4-oxadiazol (25°C, isozyme GSTP1-1) [Yang 2010]; 0.0029 mM for 5-[3-methyl-4-(2-methylene-1-oxopropyl)phenoxymethyl]-3-(4-nitrobenzyl)-1,2,4-oxadiazol (25°C, isozyme GSTP1-1) [Yang 2010]; 0.0032 mM for 5-[3-bromo-4-(2-methylene-1-oxopropyl)phenoxymethyl]-3-methyl-1,2,4-oxadiazol (25°C, isozyme GSTP1-1) [Yang 2010]; 0.0033 mM for 5-[3-methyl-4-(2-methylene-1-oxopropyl)phenoxymethyl]-3-(4-trifluoromethylphenyl)-1,2,4-oxadiazol (25°C, isozyme GSTP1-1) [Yang 2010]; 0.0033 mM for 5-[2,3-dichloro-4-(2-methylene-1-oxobutyl)phenoxymethyl]-3-(4-nitrobenzyl)-1,2,4-oxadiazol (25°C, isozyme GSTP1-1) [Yang 2010]; 0.0034 mM for Ethacrynic acid [Yang 2010]; 0.0034 mM for 5-[2,3-dimethyl-4-(2-methylene-1-oxopropyl)phenoxymethyl]-3-(4-hydroxyphenyl)-1,2,4-oxadiazol (25°C, isozyme GSTP1-1) [Yang 2010]
IC50 in Homo sapiens: 0.0035 mM for 5-[3-methyl-4-(2-methylene-1-oxopropyl)phenoxymethyl]-3-(4-fluorophenyl)-1,2,4-oxadiazol (25°C, isozyme GSTP1-1) [Yang 2010]; 0.0036 mM for 5-[2,3-dichloro-4-(2-methylene-1-oxobutyl)phenoxymethyl]-3-phenyl-1,2,4-oxadiazol (25°C, isozyme GSTP1-1) [Yang 2010]; 0.0038 mM for 5-[2,3-dichloro-4-(2-methylene-1-oxobutyl)phenoxymethyl]-3-(4-methoxyphenyl)-1,2,4-oxadiazol (25°C, isozyme GSTP1-1) [Yang 2010]; 0.0039 mM for 5-[2,3-dimethyl-4-(2-methylene-1-oxopropyl)phenoxymethyl]-3-(4-trifluoromethylphenyl)-1,2,4-oxadiazol (25°C, isozyme GSTP1-1) [Yang 2010]; 0.0039 mM for 5-[2,3-dichloro-4-(2-methylene-1-oxobutyl)phenoxymethyl]-3-(4-fluorophenyl)-1,2,4-oxadiazol (25°C, isozyme GSTP1-1) [Yang 2010]; 0.004 mM for 5-[2,3-dimethyl-4-(2-methylene-1-oxopropyl)phenoxymethyl]-3-methyl-1,2,4-oxadiazol (25°C, isozyme GSTP1-1) [Yang 2010]; 0.004 mM for 5-[2,3-dichloro-4-(2-methylene-1-oxobutyl)phenoxymethyl]-3-methyl-1,2,4-oxadiazol (25°C, isozyme GSTP1-1) [Yang 2010]; 0.005 mM for 5-[3-methyl-4-(2-methylene-1-oxopropyl)phenoxymethyl]-3-methyl-1,2,4-oxadiazol (25°C, isozyme GSTP1-1) [Yang 2010]; 0.0054 mM for 5-[2,3-dichloro-4-(2-methylene-1-oxobutyl)phenoxymethyl]-3-(4-chlorobenzyl)-1,2,4-oxadiazol (25°C, isozyme GSTP1-1) [Yang 2010]; 0.04 mM for 5-[2,3-dichloro-4-(2-methylene-1-oxobutyl)phenoxymethyl]-3-(4-trifluoromethylphenyl)-1,2,4-oxadiazol (25°C, isozyme GSTP1-1) [Yang 2010]; 0.0068 mM for 5,8-dihydroxy-1-(hydroxymethyl)naphtho[2,3-c]furan-4,9-dione (pH and temperature not specified in the publication) [Mukanganyama 2011]; 0.0121 mM for spiromesifen (versus glutathione, pH 6.5, 37°C, recombinant wild-type GSTA1-1) [Chronopoulou 2012a]; 0.0179 mM for dieldrin (versus 1-chloro-2,4-dinitrobenzene, pH 6.5, 37°C, recombinant wild-type GSTA1-1) [Chronopoulou 2012a]; 0.0242 mM for spiromesifen (versus glutathione, pH 6.5, 20°C, recombinant wild-type GSTA1-1) [Chronopoulou 2012a]; 0.0295 mM for spiromesifen (versus glutathione, pH 7.5, 37°C, recombinant wild-type GSTA1-1) [Chronopoulou 2012a]; 0.0345 mM for dieldrin (versus 1-chloro-2,4-dinitrobenzene, pH 6.5, 25°C, recombinant wild-type GSTA1-1) [Chronopoulou 2012a]; 0.0472 mM for dieldrin (versus 1-chloro-2,4-dinitrobenzene, pH 7.0, 37°C, recombinant wild-type GSTA1-1) [Chronopoulou 2012a]; 0.0504 mM for dieldrin (versus 1-chloro-2,4-dinitrobenzene, pH 7.5, 37°C, recombinant wild-type GSTA1-1) [Chronopoulou 2012a]; 0.062 mM for spiromesifen (versus glutathione, pH 7.0, 37°C, recombinant wild-type GSTA1-1) [Chronopoulou 2012a]
IC50 in Homo sapiens: 0.0795 mM for spiromesifen (versus glutathione, pH 6.5, 25°C, recombinant wild-type GSTA1-1) [Chronopoulou 2012a]; 0.0983 mM for dieldrin (versus 1-chloro-2,4-dinitrobenzene, pH 6.5, 20°C, recombinant wild-type GSTA1-1) [Chronopoulou 2012a]; 0.00000022 mM for N-((3-methylisoxazol-5-yl)methyl)-N-(4-(2-hydroxylphenyl)-thiazol-2-yl)acrylamide (at pH 8.0 and 37°C) [Dai 2019]; 0.00000032 mM for N-((3-methylisoxazol-5-yl )methyl)-N-(4-(4-chloro-2-hydroxylphenyl)thiazol-2-yl)acrylamide (at pH 8.0 and 37°C) [Dai 2019]; 0.0000056 mM for 2-chloro-N-(4-(2-hydroxyphenyl)thiazol-2-yl)-N-((3-methylisoxazol-5-yl)methyl)acetamide (at pH 8.0 and 37°C) [Dai 2019]; 0.000021 mM for 2-chloro-N-[4-chloro-3-(N,N-dimethylsulfamoyl)phenyl]acetamide (at pH 8.0 and 37°C) [Dai 2019]; 0.000025 mM for N-((3-methylisoxazol-5-yl)methyl)-N-(4-(4-trifluoromethylphenyl)thiazol-2-yl)acrylamide (at pH 8.0 and 37°C) [Dai 2019]; 0.00003 mM for N-(2-(oxetan-3-ylamino)-2-oxoethyl)-N-(4-phenylthiazol-2-yl)-acrylamide (at pH 8.0 and 37°C) [Dai 2019]; 0.00004 mM for N-((3-methylisoxazol-5-yl)methyl)-N-(4-(4-fluoro-2-hydroxylphenyl)thiazol-2-yl)acrylamide (at pH 8.0 and 37°C) [Dai 2019]; 0.000051 mM for N-((3-methylisoxazol-5-yl)methyl)-N-(4-phenylthiazol-2-yl)-acrylamide (at pH 8.0 and 37°C) [Dai 2019]; 0.00008 mM for N-(2-(cyclohexylamino)-2-oxoethyl)-N-(4-phenylthiazol-2-yl)-acrylamide (at pH 8.0 and 37°C) [Dai 2019]; 0.00015 mM for tert-butyl N-acryloyl-N-(4-phenylthiazol-2-yl)glycinate (at pH 8.0 and 37°C) [Dai 2019]; 0.00017 mM for N-(4-(4-chlorophenyl)thiazol-2-yl)acrylamide (at pH 8.0 and 37°C) [Dai 2019]; 0.00019 mM for N-(4-(2-hydroxyphenyl)thiophen-2-yl)-N-((3-methylisoxazol-5-yl)methyl)acrylamide (at pH 8.0 and 37°C) [Dai 2019]; 0.00022 mM for ethyl 2-acrylamido-5-phenylthiophene-3-carboxylate (at pH 8.0 and 37°C) [Dai 2019]; 0.00023 mM for N-(2-((2-morpholinoethyl)amino)-2-oxoethyl)-N-(4-phenylthiazol-2-yl)acrylamide (at pH 8.0 and 37°C) [Dai 2019]; 0.00027 mM for ethyl 2-acrylamido-4-phenylthiazole-5-carboxylate (at pH 8.0 and 37°C) [Dai 2019]; 0.0003 mM for N-(4-(4-trifluoromethylphenyl)thiazol-2-yl)acrylamide (at pH 8.0 and 37°C) [Dai 2019]; 0.00036 mM for N-((3-methylisoxazol-5-yl)methyl)-N-(4-(2-methoxyphenyl)-thiazol-2-yl)acrylamide (at pH 8.0 and 37°C) [Dai 2019]; 0.00037 mM for methyl N-acryloyl-N-(4-phenylthiazol-2-yl)glycinate (at pH 8.0 and 37°C) [Dai 2019]; 0.0004 mM for N-(4-(naphthalen-2-yl)thiazol-2-yl)acrylamide (at pH 8.0 and 37°C) [Dai 2019]; 0.00047 mM for N-(4-phenylthiazol-2-yl)acrylamide (at pH 8.0 and 37°C) [Dai 2019]
IC50 in Homo sapiens: 0.00053 mM for N-(2-morpholino-2-oxoethyl)-N-(4-phenylthiazol-2-yl)-acrylamide (at pH 8.0 and 37°C) [Dai 2019]; 0.00057 mM for ethyl N-acryloyl-N-(4-phenylthiazol-2-yl)glycinate (at pH 8.0 and 37°C) [Dai 2019]; 0.0006 mM for N-(4-(3-chlorophenyl)thiazol-2-yl)acrylamide (at pH 8.0 and 37°C) [Dai 2019]; 0.00072 mM for N-benzyl-N-(4-phenylthiazol-2-yl)acrylamide (at pH 8.0 and 37°C) [Dai 2019]; 0.00074 mM for N-(4-phenylthiazol-2-yl)-N-(pyridin-3-ylmethyl)acrylamide (at pH 8.0 and 37°C) [Dai 2019]; 0.00081 mM for N-(4-(4-methylphenyl)thiazol-2-yl)acrylamide (at pH 8.0 and 37°C) [Dai 2019]; 0.00086 mM for N-(4-(2-hydroxylphenyl)thiazol-2-yl)acrylamide (at pH 8.0 and 37°C) [Dai 2019]; 0.00088 mM for N-(4-(2-chlorophenyl)thiazol-2-yl)acrylamide (at pH 8.0 and 37°C) [Dai 2019]; 0.00101 mM for ethyl 2-acrylamido-4-phenylthiophene-3-carboxylate (at pH 8.0 and 37°C) [Dai 2019]; 0.00103 mM for N-(5-phenylthiazol-2-yl)acrylamide (at pH 8.0 and 37°C) [Dai 2019]; 0.00122 mM for N-(4-(3,4-dioxylphenyl)thiazol-2-yl)acrylamide (at pH 8.0 and 37°C) [Dai 2019]; 0.00129 mM for 2-chloro-N,N-dimethyl-5-(vinylsulfonamido)-benzenesulfonamide (at pH 8.0 and 37°C) [Dai 2019]; 0.00158 mM for N-(4-(2-fluorophenyl)thiazol-2-yl)acrylamide (at pH 8.0 and 37°C) [Dai 2019]; 0.00204 mM for N-acryloyl-N-(4-phenylthiazol-2-yl)glycine (at pH 8.0 and 37°C) [Dai 2019]; 0.00311 mM for N-(4-phenyl-5-methyl-thiazol-2-yl)acrylamide (at pH 8.0 and 37°C) [Dai 2019]; 0.00314 mM for N-(4-chloro-3-(N,N-dimethylsulfamoyl)phenyl)acrylamide (at pH 8.0 and 37°C) [Dai 2019]; 0.00449 mM for N-(4-(4-methoxyphenyl)thiazol-2-yl)acrylamide (at pH 8.0 and 37°C) [Dai 2019]; 0.01 mM for 1-(4-benzylpiperidin-1-yl)prop-2-en-1-one (IC50 above 0.01 mM, at pH 8.0 and 37°C) [Dai 2019]; 0.01 mM for 1-(4-phenylpiperidin-1-yl)prop-2-en-1-one (IC50 above 0.01 mM, at pH 8.0 and 37°C) [Dai 2019]; 0.01 mM for methyl (E)-4-((4-chloro-3-(N,N-dimethylsulfamoyl)phenyl)-amino)but-2-enoate (IC50 above 0.01 mM, at pH 8.0 and 37°C) [Dai 2019]; 0.01 mM for N-(1-benzyl-1H-pyrazol-4-yl)acrylamide (IC50 above 0.01 mM, at pH 8.0 and 37°C) [Dai 2019]; 0.01 mM for N-(1-phenyl-1H-pyrazol-4-yl)acrylamide (IC50 above 0.01 mM, at pH 8.0 and 37°C) [Dai 2019]; 0.01 mM for N-(4-(2-methoxyphenyl)thiazol-2-yl)acrylamide (IC50 above 0.01 mM, at pH 8.0 and 37°C) [Dai 2019]; 0.01 mM for N-(4-(4-hydroxylphenyl)thiazol-2-yl)acrylamide (IC50 above 0.01 mM, at pH 8.0 and 37°C) [Dai 2019]; 0.00003 mM for 2-chloro-N-(4-chloro-3-(N-(2-methoxyethyl)sulfamoyl)phenyl)-acetamide (at pH 8.0 and 37°C) [Xie 2020]
IC50 in Homo sapiens: 0.00006 mM for 2-chloro-N-(3-(N,N-dimethylsulfamoyl)-4-(trifluoromethyl)-phenyl)acetamide (at pH 8.0 and 37°C) [Xie 2020]; 0.00007 mM for 2-chloro-N-(4-chloro-3-(N-isopropylsulfamoyl)phenyl)-acetamide (at pH 8.0 and 37°C) [Xie 2020]; 0.00008 mM for 2-chloro-N-(4-chloro-3-(N-(2-methoxyethyl)-N-methylsulfamoyl)phenyl)acetamide (at pH 8.0 and 37°C) [Xie 2020]; 0.00011 mM for 2-chloro-N-(4-chloro-3-(N-(3-methoxypropyl)sulfamoyl)phenyl)-acetamide (at pH 8.0 and 37°C) [Xie 2020]; 0.00013 mM for 2-chloro-N-(3-(N,N-dimethylsulfamoyl)-4-iodophenyl)-acetamide (at pH 8.0 and 37°C) [Xie 2020]; 0.00013 mM for 2-chloro-N-[4-chloro-3-(N,N-dimethylsulfamoyl)phenyl]acetamide (at pH 8.0 and 37°C) [Xie 2020]; 0.00015 mM for N-(4-bromo-3-(N,N-dimethylsulfamoyl)phenyl)-2-chloroacetamide (at pH 8.0 and 37°C) [Xie 2020]; 0.00016 mM for 2-chloro-N-(4-chloro-3-(morpholinosulfonyl)phenyl)acetamide (at pH 8.0 and 37°C) [Xie 2020]; 0.00016 mM for 2-chloro-N-(4-chloro-3-(N-(3-methoxypropyl)-N-methylsulfamoyl)phenyl)acetamide (at pH 8.0 and 37°C) [Xie 2020]; 0.00018 mM for 2-chloro-N-(4-chloro-3-(N-(2-hydroxyethyl)-N-methylsulfamoyl)phenyl)acetamide (at pH 8.0 and 37°C) [Xie 2020]; 0.0002 mM for 2-chloro-N-(4-chloro-3-(N-((tetrahydrofuran-2-yl)methyl)-sulfamoyl)phenyl)acetamide (at pH 8.0 and 37°C) [Xie 2020]; 0.00021 mM for 2-chloro-N-(3-(N,N-dimethylsulfamoyl)-4-(trifluoromethoxy)-phenyl)acetamide (at pH 8.0 and 37°C) [Xie 2020]; 0.00025 mM for 2-chloro-N-(3-(morpholinosulfonyl)-4-(trifluoromethyl)phenyl)-acetamide (at pH 8.0 and 37°C) [Xie 2020]; 0.00034 mM for 2-chloro-N-(4-chloro-3-(N-(tetrahydrofuran-3-yl)sulfamoyl)-phenyl)acetamide (at pH 8.0 and 37°C) [Xie 2020]; 0.00058 mM for 2-chloro-N-(4-chloro-3-(N-methylsulfamoyl)phenyl)acetamide (at pH 8.0 and 37°C) [Xie 2020]; 0.0007 mM for 2-chloro-N-(4-chloro-3-(N-(2-hydroxyethyl)sulfamoyl)phenyl)-acetamide (at pH 8.0 and 37°C) [Xie 2020]; 0.00071 mM for 2-chloro-N-(2-(N,N-dimethylsulfamoyl)-[1,1'-biphenyl]-4-yl)-acetamide (at pH 8.0 and 37°C) [Xie 2020]; 0.0008 mM for (4-chloro-3-(N,N-dimethylsulfamoyl)phenyl)methanesulfonyl fluoride (at pH 8.0 and 37°C) [Xie 2020]; 0.0012 mM for 2-chloro-N,N-dimethyl-5-(oxiran-2-yl)benzenesulfonamide (at pH 8.0 and 37°C) [Xie 2020]; 0.0032 mM for 3-(4-chloro-3-(N,N-dimethylsulfamoyl)phenyl)propane-1-sulfonyl fluoride (at pH 8.0 and 37°C) [Xie 2020]; 0.01 mM for (E)-2-(4-chloro-3-(N,N-dimethylsulfamoyl)phenyl)ethene-1-sulfonyl fluoride (IC50 above 0.01 mM, at pH 8.0 and 37°C) [Xie 2020]
IC50 in Homo sapiens: 0.01 mM for 2-(4-chloro-3-(N,N-dimethylsulfamoyl)phenyl)ethane-1-sulfonyl fluoride (IC50 above 0.01 mM, at pH 8.0 and 37°C) [Xie 2020]; 0.01 mM for 2-chloro-N-(4-chloro-3-(N,N-dimethylsulfamoyl)phenyl)-propanamide (IC50 above 0.01 mM, at pH 8.0 and 37°C) [Xie 2020]; 0.01 mM for 3-chloro-N-(4-chloro-3-(N,N-dimethylsulfamoyl)phenyl)-propenamide (IC50 above 0.01 mM, at pH 8.0 and 37°C) [Xie 2020]; 0.01 mM for N-(4-chloro-3-(N,N-dimethylsulfamoyl)phenyl)-2-oxopropanamide (IC50 above 0.01 mM, at pH 8.0 and 37°C) [Xie 2020]; 0.1 mM for (E)-N-(4-chloro-3-(N,N-dimethylsulfamoyl)phenyl)but-2-enamide (IC50 above 0.1 mM, at pH 8.0 and 37°C) [Xie 2020]; 0.1 mM for 2-chloro-5-((cyanomethyl)amino)-N,N-dimethylbenzenesulfonamide (IC50 above 0.1 mM, at pH 8.0 and 37°C) [Xie 2020]; 0.1 mM for 2-chloro-N,N-dimethyl-5 -(oxiran-2-ylmethyl) -benzenesulfonamide (IC50 above 0.1 mM, at pH 8.0 and 37°C) [Xie 2020]; 0.1 mM for N-(4-chloro-3-(N,N-dimethylsulfamoyl)phenyl)-2-cyanoacetamide (IC50 above 0.1 mM, at pH 8.0 and 37°C) [Xie 2020]; 0.1 mM for N-(4-chloro-3-(N,N-dimethylsulfamoyl)phenyl)-2-fluoroacetamide (IC50 above 0.1 mM, at pH 8.0 and 37°C) [Xie 2020]; 1 mM for N-(4-chloro-3-(N,N-dimethylsulfamoyl)phenyl)acrylamide (IC50 above 1.0 mM, at pH 8.0 and 37°C) [Xie 2020]; 1 mM for N1-(4-chloro-3-(N,N-dimethylsulfamoyl)phenyl)oxalamide (IC50 above 1.0 mM, at pH 8.0 and 37°C) [Xie 2020]
KM in Homo sapiens: 0.5 mM for glutathione [Mannervik 1981]; 2.1 mM for 1-chloro-2,4-dinitrobenzene [Mannervik 1981]; 0.5 mM for glutathione (major form) [Awasthi 1984]; 0.6 mM for 1-chloro-2,4-dinitrobenzene (major form) [Awasthi 1984]; 1.9 mM for 1-chloro-2,4-dinitrobenzene (minor form) [Awasthi 1984]; 2 mM for glutathione (minor form) [Awasthi 1984]; 0.09 mM for glutathione (recombinant enzyme) [Whalen 1996]; 0.22 mM for glutathione (placental enzyme) [Whalen 1996]; 2.57 mM for 1-chloro-2,4-dinitrobenzene (placental enzyme) [Whalen 1996]; 6.6 mM for 1-chloro-2,4-dinitrobenzene (recombinant enzyme) [Whalen 1996]; 0.0139 mM for GSH (pH 7.4, 37°C, mutant enzyme R175A of glutathione transferase Zeta 1c-1c, reaction with (+)-2-bromo-3-(4-nitrophenyl)propanoic acid) [Board 2003]; 0.0146 mM for GSH (pH 7.4, 37°C, mutant enzyme S15A of glutathione transferase Zeta 1c-1c, reaction with (+)-2-bromo-3-(4-nitrophenyl)propanoic acid) [Board 2003]; 0.0178 mM for GSH (pH 7.4, 37°C, mutant enzyme R175K of glutathione transferase Zeta 1c-1c, reaction with (+)-2-bromo-3-(4-nitrophenyl)propanoic acid) [Board 2003]; 0.023 mM for (+)-2-bromo-3-(4-nitrophenyl)propanoic acid (pH 7.4, 37°C, mutant enzyme R175A of glutathione transferase Zeta 1c-1c) [Board 2003]; 0.025 mM for GSH (pH 7.4, 37°C, glutathione transferase Zeta 1c-1c, reaction with (+)-2-bromo-3-(4-nitrophenyl)propanoic acid) [Board 2003]; 0.027 mM for (+)-2-bromo-3-(4-nitrophenyl)propanoic acid (pH 7.4, 37°C, mutant enzyme R175K of glutathione transferase Zeta 1c-1c) [Board 2003]; 0.029 mM for (+)-2-bromo-3-(4-nitrophenyl)propanoic acid (pH 7.4, 37°C, enzyme variant glutathione transferase Zeta 1d-1d) [Board 2003]; 0.044 mM for (+)-2-bromo-3-(4-nitrophenyl)propanoic acid (pH 7.4, 37°C, enzyme variant glutathione transferase Zeta 1c-1c) [Board 2003]; 0.047 mM for GSH (pH 7.4, 37°C, mutant enzyme R175K of glutathione transferase Zeta 1c-1c, reaction with maleylacetone) [Board 2003]; 0.064 mM for GSH (pH 7.4, 37°C, mutant enzyme R175A of glutathione transferase Zeta 1c-1c, reaction with maleylacetone) [Board 2003]; 0.064 mM for maleylacetone (pH 7.4, 37°C, mutant enzyme S15A of glutathione transferase Zeta 1c-1c) [Board 2003]; 0.068 mM for maleylacetone (pH 7.4, 37°C, mutant enzyme C16A of glutathione transferase Zeta 1c-1c) [Board 2003]; 0.096 mM for (+)-2-bromo-3-(4-nitrophenyl)propanoic acid (pH 7.4, 37°C, enzyme variant glutathione transferase Zeta 1b-1b) [Board 2003]; 0.117 mM for GSH (pH 7.4, 37°C, mutant enzyme S15A of glutathione transferase Zeta 1c-1c, reaction with maleylacetone) [Board 2003]
KM in Homo sapiens: 0.128 mM for (+)-2-bromo-3-(4-nitrophenyl)propanoic acid (pH 7.4, 37°C, enzyme variant glutathione transferase Zeta 1a-1a) [Board 2003]; 0.134 mM for GSH (pH 7.4, 37°C, glutathione transferase Zeta 1c-1c, reaction with maleylacetone) [Board 2003]; 0.223 mM for maleylacetone (pH 7.4, 37°C, mutant enzyme R175K of glutathione transferase Zeta 1c-1c) [Board 2003]; 0.287 mM for GSH (pH 7.4, 37°C, mutant enzyme C16A of glutathione transferase Zeta 1c-1c, reaction with maleylacetone) [Board 2003]; 0.298 mM for GSH (pH 7.4, 37°C, mutant enzyme C16A of glutathione transferase Zeta 1c-1c, reaction with (+)-2-bromo-3-(4-nitrophenyl)propanoic acid) [Board 2003]; 0.319 mM for (+)-2-bromo-3-(4-nitrophenyl)propanoic acid (pH 7.4, 37°C, mutant enzyme S15A of glutathione transferase Zeta 1c-1c) [Board 2003]; 0.347 mM for maleylacetone (pH 7.4, 37°C, glutathione transferase Zeta 1c-1c) [Board 2003]; 0.417 mM for (+)-2-bromo-3-(4-nitrophenyl)propanoic acid (pH 7.4, 37°C, mutant enzyme C16A of glutathione transferase Zeta 1c-1c) [Board 2003]; 0.768 mM for maleylacetone (pH 7.4, 37°C, mutant enzyme R175A of glutathione transferase Zeta 1c-1c) [Board 2003]; 0.08 mM for GSH (30°C, mutant enzyme Y108F, reaction with 1,2-dichloro-4-nitrobenzene) [Park 2005a]; 0.09 mM for GSH (30°C, mutant enzyme Y108W, reaction with 1,2-dichloro-4-nitrobenzene) [Park 2005a]; 0.13 mM for 1,2-epoxy-3-(p-nitrophenoxy)propane (30°C, mutant enzyme Y108W) [Park 2005a]; 0.16 mM for GSH (30°C, mutant enzyme Y108F, reaction with cumene hydroperoxide) [Park 2005a]; 0.17 mM for GSH (30°C, wild-type enzyme, reaction with cumene hydroperoxide) [Park 2005a]; 0.2 mM for GSH (30°C, mutant enzyme Y108W, reaction with cumene hydroperoxide) [Park 2005a]; 0.25 mM for 1,2-epoxy-3-(p-nitrophenoxy)propane (30°C, wild-type enzyme) [Park 2005a]; 0.27 mM for 1,2-dichloro-4-nitrobenzene (30°C, mutant enzyme Y108W) [Park 2005a]; 0.29 mM for GSH (30°C, wild-type enzyme, reaction with 1,2-dichloro-4-nitrobenzene) [Park 2005a]; 0.3 mM for cumene hydroperoxide (30°C, wild-type enzyme) [Park 2005a]; 0.4 mM for GSH (30°C, mutant enzyme Y108A, reaction with 1,2-dichloro-4-nitrobenzene) [Park 2005a]; 0.4 mM for GSH (30°C, mutant enzyme Y108A, reaction with 1,2-epoxy-3-(p-nitrophenoxy)propane) [Park 2005a]; 0.4 mM for GSH (30°C, wild-type enzyme, reaction with 1,2-epoxy-3-(p-nitrophenoxy)propane) [Park 2005a]; 0.45 mM for 1,2-dichloro-4-nitrobenzene (30°C, mutant enzyme Y108F) [Park 2005a]; 0.46 mM for GSH (30°C, mutant enzyme Y108F, reaction with 1,2-epoxy-3-(p-nitrophenoxy)propane) [Park 2005a]

References:
[Mannervik 1981] Mannervik, B.; Guthenberg, C. Glutathione transferase (human placenta) (1981), Methods Enzymol., 77, 231-235.
[Awasthi 1984] Awasthi, Y.C.; Singh, S.V. Purification and characterization of a new form of glutathione S-transferase from human erythrocytes (1984), Biochem. Biophys. Res. Commun., 125, 1053-1060.
[Vander Jagt 1981] Vander Jagt, D.L.; Wilson, S.P.; Heidrich, J.E. Purification and bilirubin binding properties of glutathione S-transferase from human placenta (1981), FEBS Lett., 136, 319-321.
[Whalen 1996] Whalen, R.; Kempner, E.S.; Boyer, T.D. Structural studies of a human pi class glutathione S-transferase. Photoaffinity labeling of the active site and target size analysis (1996), Biochem. Pharmacol., 52, 281-288.
[Board 2003] Board, P.G.; Taylor, M.C.; Coggan, M.; Parker, M.W.; Lantum, H.B.; Anders, M.W. Clarification of the role of key active site residues of glutathione transferase zeta/maleylacetoacetate isomerase by a new spectrophotometric technique (2003), Biochem. J., 374, 731-737.
[Park 2005a] Park, H.J.; Koh, J.U.; Ahn, S.Y.; Kong, K.H. Functional studies of tyrosine 108 residue in the active site of human glutathione S-transferase P1-1 (2005), Bull. Korean Chem. Soc., 26, 433-439.
[Hayeshi 2007] Hayeshi, R.; Mutingwende, I.; Mavengere, W.; Masiyanise, V.; Mukanganyama, S. The inhibition of human glutathione S-transferases activity by plant polyphenolic compounds ellagic acid and curcumin (2007), Food Chem. Toxicol., 45, 286-295.
[Ricci 2005] Ricci, G.; De Maria, F.; Antonini, G.; Turella, P.; Bullo, A.; Stella, L.; Filomeni, G.; Federici, G.; Caccuri, A.M. 7-Nitro-2,1,3-benzoxadiazole derivatives, a new class of suicide inhibitors for glutathione S-transferases. Mechanism of action of potential anticancer drugs (2005), J. Biol. Chem., 280, 26397-26405.
[Pezzola 2010] Pezzola, S.; Antonini, G.; Geroni, C.; Beria, I.; Colombo, M.; Broggini, M.; Mongelli, N.; Leboffe, L.; MacArthur, R.; Mozzi, A.F.; Federici, G.; Caccuri, A.M. Role of glutathione transferases in the mechanism of brostallicin activation (2010), Biochemistry, 49, 226-235.
[Yang 2010] Yang, X.; Liu, G.; Li, H.; Zhang, Y.; Song, D.; Li, C.; Wang, R.; Liu, B.; Liang, W.; Jing, Y.; Zhao, G. Novel oxadiazole analogues derived from ethacrynic acid: design, synthesis, and structure-activity relationships in inhibiting the activity of glutathione S-transferase P1-1 and cancer cell proliferation (2010), J. Med. Chem., 53, 1015-1022.
[Mukanganyama 2011] Mukanganyama, S.; Bezabih, M.; Robert, M.; Ngadjui, B.T.; Kapche, G.F.; Ngandeu, F.; Abegaz, B. The evaluation of novel natural products as inhibitors of human glutathione transferase P1-1 (2011), J. Enzyme Inhib. Med. Chem., 26, 460-467.
[Koutsoumpli 2012] Koutsoumpli, G.E.; Dimaki, V.D.; Thireou, T.N.; Eliopoulos, E.E.; Labrou, N.E.; Varvounis, G.I.; Clonis, Y.D. Synthesis and study of 2-(pyrrolesulfonylmethyl)-N-arylimines: a new class of inhibitors for human glutathione transferase A1-1 (2012), J. Med. Chem., 55, 6802-6813.
[Chronopoulou 2012a] Chronopoulou, E.; Papageorgiou, A.; Markoglou, A.; Labrou, N. Inhibition of human glutathione transferases by pesticides: development of a simple analytical assay for the quantification of pesticides in water (2012), J. Mol. Catal. B, 81, 43-51.
[Zompra 2016] Zompra, A.; Georgakis, N.; Pappa, E.; Thireou, T.; Eliopoulos, E.; Labrou, N.; Cordopatis, P.; Clonis, Y. Glutathione analogues as substrates or inhibitors that discriminate between allozymes of the MDR-involved human glutathione transferase P1-1 (2016), Biopolymers, 106, 330-344 .
[Dai 2019] Dai, W.; Samanta, S.; Xue, D.; Petrunak, E.M.; Stuckey, J.A.; Han, Y.; Sun, D.; Wu, Y.; Neamati, N. Structure-based design of N-(5-phenylthiazol-2-yl)acrylamides as novel and potent glutathione S-transferase omega 1 inhibitors (2019), J. Med. Chem., 62, 3068-3087 .
[Xie 2020] Xie, Y.; Tummala, P.; Oakley, A.J.; Deora, G.S.; Nakano, Y.; Rooke, M.; Cuellar, M.E.; Strasser, J.M.; Dahlin, J.L.; Walters, M.A.; Casarotto, M.G.; Board, P.G.; Baell, J.B. Development of benzenesulfonamide derivatives as potent glutathione transferase omega-1 inhibitors (2020), J. Med. Chem., 63, 2894-2914 .